A KEGG ortholog group

## Diseases
- Dyskeratosis congenita (H00507)
- Revesz syndrome (H00921)

## Functional classification
- KEGG Orthology (KO) > Brite Hierarchies > Protein families: genetic information processing > DNA replication proteins
- DNA replication proteins > Eukaryotic type > DNA Replication Termination Factors > Telomere proteins > Shelterin complex

Name of this ortholog: TERF1-interacting nuclear factor 2
KEGG ortholog K11112
Symbol: TINF2, TIN2

## Genes in model organisms
- Homo sapiens (human): TINF2
- Mus musculus (house mouse): Tinf2
- Rattus norvegicus (rat): Tinf2
- Danio rerio (zebrafish): tinf2

## References
- de Lange T. Shelterin: the protein complex that shapes and safeguards human telomeres. Genes Dev 19:2100-10 (2005) doi:10.1101/gad.1346005
